Piroxicam betadex (USAN)
KEGG drug D05511

[Properties]
  Formula: (C42H70O35)5. (C15H13N3O4S)2
  Exact mass: 6333.9742
  Mol weight: 6337.61

[Efficacy]
  Analgesic, Anti-inflammatory, Antirheumatic, COX inhibitor

[Targets]
  PTGS1 (COX1)
  PTGS2 (COX2)

[Pathways of the targets]
  Arachidonic acid metabolism (hsa00590)

[Metabolism]
  Enzyme: CYP2C9

[Class]
  Anti-inflammatory
  DG01504  Nonsteroidal anti-inflammatory drug (NSAID)
  DG01910  Anti-inflammatory drug, oxicams
  Metabolizing enzyme substrate
  DG01642  CYP2C9 substrate

[Classification]
  Anatomical Therapeutic Chemical (ATC) classification > M MUSCULO-SKELETAL SYSTEM > M01 ANTIINFLAMMATORY AND ANTIRHEUMATIC PRODUCTS > M01A ANTIINFLAMMATORY AND ANTIRHEUMATIC PRODUCTS, NON-STEROIDS > M01AC Oxicams > M01AC01 Piroxicam
  Anatomical Therapeutic Chemical (ATC) classification > M MUSCULO-SKELETAL SYSTEM > M02 TOPICAL PRODUCTS FOR JOINT AND MUSCULAR PAIN > M02A TOPICAL PRODUCTS FOR JOINT AND MUSCULAR PAIN > M02AA Antiinflammatory preparations, non-steroids for topical use > M02AA07 Piroxicam
  Anatomical Therapeutic Chemical (ATC) classification > S SENSORY ORGANS > S01 OPHTHALMOLOGICALS > S01B ANTIINFLAMMATORY AGENTS > S01BC Antiinflammatory agents, non-steroids > S01BC06 Piroxicam
  Drug groups > Anti-inflammatory > DG01504  Nonsteroidal anti-inflammatory drug (NSAID) > DG01910  Anti-inflammatory drug, oxicams > DG00752  Piroxicam
  Drug groups > Metabolizing enzyme substrate > DG01642  CYP2C9 substrate > DG00752  Piroxicam
  Target-based classification of drugs > Enzymes > Oxidoreductases (EC1) > Prostaglandin synthase > PTGS1 (COX1)
  Target-based classification of drugs > Enzymes > Oxidoreductases (EC1) > Prostaglandin synthase > PTGS2 (COX2)
  Drug metabolizing enzymes and transporters [br08309.html] > Drug metabolizing enzymes

[Comment]
  Oxicams
  ATC code: M01AC01 M02AA07 S01BC06
  Chemical structure group: DG00752
  Product (DG00752): D00127<US>

[Cross-references]
  CAS: 96684-40-1
  PubChem: 47207180
  LigandBox: D05511
